Oxidation and reduction reactions and their relationship to biosynthesis
The redox requirements of proliferating mammalian cells. Aaron M. Hosios, et al. J Biol Chem. 2018 May 18;293(20):7490-7498. PMC5961062, F1

Oxidation and reduction reactions and their relationship to biosynthesis. A, NADPH is used to reduce oxidized precursors, and NADPH can be regenerated from NADP+ by the oxidative pentose pathway, malic enzymes, and other reactions. B, NAD+ is used to oxidize reduced precursors in glycolysis, the TCA cycle, and biosynthetic pathways. NAD+ is regenerated from NADH by lactate dehydrogenase and by the electron transport chain, which reduce pyruvate and oxygen, respectively. C, transamination reactions involve a change in redox state for the substrates and products. Oxidation of glutamate to α-ketoglutarate reduces NAD+ to NADH or transaminates an α-keto acid to an amino acid. For all panels, the half-reactions in red are reduction reactions, and those in blue are oxidations. Abbreviations used are: αKG, α-ketoglutarate; pentose-P, pentose phosphate.
